CPD-8595 (cpd25355) in ModelSEED biochemistry

formula C8H14NO6R, charge 0; SMILES *O[C@@H]1O[C@H](CO)[C@@H](O)[C@H](O)[C@H]1NC(C)=O

MetaCyc CPD-8595

Consumed in:
- UDP-N-acetyl-D-galactosamine + CPD-8595 <=> UDP + H+ + CPD-8945 (rxn17589, EC 2.4.1.244)
- UDP-galactose + CPD-8595 <=> UDP + H+ + B-D-Gal-14-B-D-NAcGln-Glglycopeptides (rxn17594, EC 2.4.1.38)